Resveratrol attenuated ROS-induced cognitive impairments in rats with Ang-II-induced early AD
Effect of Resveratrol on Reactive Oxygen Species-Induced Cognitive Impairment in Rats with Angiotensin II-Ind   uced Early Alzheimer’s Disease . Yu-Te Lin, et al. J Clin Med. 2018 Oct;7(10):329. PMC6210584, F5

Resveratrol attenuated ROS-induced cognitive impairments in rats with Ang-II-induced early AD. Ang-II not only increased the generation of superoxide and the activity of the Aβ–caspase 3–Akt–GSK-3β–Tau pathway by positively regulating NOX2 levels, but also attenuated SOD2 and BDNF expression in the hippocampus (black line). However, treatment with losartan or resveratrol improved cognitive impairments in rats with Ang-II-induced early AD by abolishing ROS generation and reducing activity of the Aβ–caspase 3–Akt–GSK-3β–Tau pathway by negatively regulating NOX2 levels (red line). ROS, reactive oxygen species.

Automatic matches of the figure's words to Mus musculus gene names (unchecked): Ang2, Bdnf, Sod2, Ltp
